Kinase: Fgfr2 (fibroblast growth factor receptor 2)
Species: Mus musculus
Database: PhosphoSitePlus kinase-substrate dataset
Notation: residue and position, then seven residues on each side, with modifiable residues in lower case

Substrates (2):
- Plcg1 (phospholipase C, gamma 1): Y771 IGTAEPDyGALyEGR (in vitro)
- Ngef (neuronal guanine nucleotide exchange factor): Y177 IEQIGLLyQEyRDKS (in vivo, human kinase)
